Polyketide sugar unit biosynthesis (pathway)

ModelSEED model template for Gram-negative bacteria, version 7. Each reaction is followed by the functional roles that bring it into a model.

NADP + dTDP-6-deoxy-L-talose <=> NADPH + H+ + dTDP-4-oxo-L-rhamnose (rxn02002; conditional)
2 S-Adenosyl-L-methionine + dTDP-3-amino-3,4,6-trideoxy-alpha-D-glucose <=> 2 S-Adenosyl-homocysteine + 2 H+ + dTDP-alpha-D-desosamine (rxn03814; conditional)
NADP + dTDP-D-fucose <=> NADPH + H+ + dTDP-4-oxo-6-deoxy-D-glucose (rxn03957; conditional)
dTDP-4-oxo-6-deoxy-D-glucose <=> dTDP-3-oxo-6-deoxy-alpha-D-glucose (rxn03806; conditional)
dTDP-4-amino-4,6-dideoxy-D-glucose <=> NH3 + dTDP-3-oxo-4,6-dideoxy-D-glucose (rxn14293; conditional)
L-Glutamate + dTDP-3-oxo-4,6-dideoxy-D-glucose <=> 2-Oxoglutarate + dTDP-3-amino-3,4,6-trideoxy-D-glucose (rxn04288; conditional)
2-Oxoglutarate + dTDP-4-amino-4,6-dideoxy-D-glucose <=> L-Glutamate + dTDP-4-oxo-6-deoxy-D-glucose (rxn01999; conditional)
  requires: dTDP-4-amino-4,6-dideoxy-D-glucose transaminase (EC 2.6.1.33)
L-Glutamate + dTDP-3-oxo-6-deoxy-D-glucose <=> 2-Oxoglutarate + dTDP-3-amino-3,6-dideoxy-D-glucose (rxn04285; conditional)
2 S-Adenosyl-L-methionine + dTDP-3-amino-3,6-dideoxy-D-glucose <=> 2 S-Adenosyl-homocysteine + 2 H+ + dTDP-D-mycaminose (rxn04301; conditional)
dTDP-4-oxo-6-deoxy-D-glucose <=> H2O + H+ + dTDP 1-ester with (6R)-5,6-dihydro-4-hydroxy-6-methyl-5-oxo-2H-pyran (rxn04290; gapfilling)
NADPH + 2 H+ + dTDP 1-ester with (6R)-5,6-dihydro-4-hydroxy-6-methyl-5-oxo-2H-pyran <=> NADP + dTDP-4-oxo-2,6-dideoxy-D-allose (rxn04291; gapfilling)
dTDP-4-oxo-2,6-dideoxy-D-allose <=> dTDP-4-oxo-2,6-dideoxy-L-mannose (rxn04295; gapfilling)
NADPH + H+ + dTDP-4-oxo-2,6-dideoxy-L-mannose <=> NADP + dTDP-L-olivose (rxn04296; gapfilling)
S-Adenosyl-L-methionine + dTDP-L-olivose <=> S-Adenosyl-homocysteine + H+ + dTDP-L-oleandrose (rxn04294; gapfilling)
NADPH + 2 H+ + dTDP 1-ester with (6R)-5,6-dihydro-4-hydroxy-6-methyl-5-oxo-2H-pyran <=> NADP + dTDP-4-oxo-2,6-dideoxy-D-glucose (rxn04292; gapfilling)
S-Adenosyl-L-methionine + dTDP-4-oxo-2,6-dideoxy-L-mannose <=> S-Adenosyl-homocysteine + H+ + dTDP-3-methyl-4-oxo-2,6-dideoxy-L-glucose (rxn04297; conditional)
NADPH + H+ + dTDP-3-methyl-4-oxo-2,6-dideoxy-L-glucose <=> NADP + dTDP-L-mycarose (rxn04298; gapfilling)
dTDP-4-oxo-6-deoxy-D-glucose <=> dTDP-4-oxo-6-deoxy-D-allose (rxn04299; conditional)
dTDP 1-ester with (6R)-5,6-dihydro-4-hydroxy-6-methyl-5-oxo-2H-pyran <=> dTDP 1-ester with (6S)-5,6-dihydro-4-hydroxy-6-methyl-5-oxo-2H-pyran (rxn04302; gapfilling)
dTDP-4-oxo-2,6-dideoxy-L-mannose <=> dTDP 1-ester with 2,6-dideoxy-L-erythro-hexopyranos-3-ulose (rxn14295; conditional)
NADPH + H+ + dTDP-3-methyl-4-oxo-2,6-dideoxy-L-glucose <=> NADP + dTDP-beta-L-mycarose (rxn14389; gapfilling)